Type: protein
Organism: Homo sapiens

Curated causal relations that act on it:
F2RL3 (Proteinase-activated receptor 4) up-regulates the activity of [this protein] by binding.
  Evidence (PMID 31160049; Homo sapiens, HEK-293A cell; GPCR-Ga dataset): Here we systematically quantified ligand-induced interactions between 148 GPCRs and all 11 unique G alpha subunit C-termini. For each receptor, we probed chimeric G alpha subunit activation via a transforming growth factor-alpha (TGF alpha) shedding response in HEK293 cells lacking endogenous Gq/11- and G12/13- signaling.   We defined positive coupling if any member of the subfamily scored LogRAi ≥ -1 and negative coupling if all of the members scored LogRAi < -1 (Figure 3A-B). ROC analysis gives AUC = 0.78 (Figure S4A) when considering high-confidence known coupling data and suggested a threshold of LogRAi ≥ -1.0 for defining true couplings.   The score associated to this interaction has a LogRAi ≥ -1.0.

FFAR3 (Free fatty acid receptor 3) up-regulates the activity of [this protein] by binding.
  Evidence (PMID 35302493; Homo sapiens, HEK-293A cell; Subtype(s): Gz; Source: Bouvier; Cell line: HEK293T (Bouvier); % of 1' G protein subtype (GproteinDb merged): 89%): This study describes the development and validation of a genetically encoded ebBRET-based biosensor platform allowing live-cell mapping of GPCR-G protein coupling preferences covering 12 heterotrimeric G proteins. Profiling of 100 therapeutically relevant human GPCRs resulted in 1500 pathway-specific concentration-response curves and revealed a great diversity of coupling profiles ranging from exquisite selectivity to broad promiscuity.In our dataset, which is the first using unmodified GPCRs and Gα proteins (except for Gs), 29% of the receptors coupled to only one family, whereas others displayed more promiscuity by coupling to 2, 3, or 4 families (36%, 25%, and 10%, respectively).

FFAR4 (Free fatty acid receptor 4) up-regulates the activity of [this protein] by binding.
  Evidence (PMID 31160049; Homo sapiens, HEK-293A cell; GPCR-Ga dataset): Here we systematically quantified ligand-induced interactions between 148 GPCRs and all 11 unique G alpha subunit C-termini. For each receptor, we probed chimeric G alpha subunit activation via a transforming growth factor-alpha (TGF alpha) shedding response in HEK293 cells lacking endogenous Gq/11- and G12/13- signaling.   We defined positive coupling if any member of the subfamily scored LogRAi ≥ -1 and negative coupling if all of the members scored LogRAi < -1 (Figure 3A-B). ROC analysis gives AUC = 0.78 (Figure S4A) when considering high-confidence known coupling data and suggested a threshold of LogRAi ≥ -1.0 for defining true couplings.   The score associated to this interaction has a LogRAi ≥ -1.0.

GALR3 (Galanin receptor type 3) up-regulates the activity of [this protein] by binding.
  Evidence (PMID 31160049; Homo sapiens, HEK-293A cell; GPCR-Ga dataset): Here we systematically quantified ligand-induced interactions between 148 GPCRs and all 11 unique G alpha subunit C-termini. For each receptor, we probed chimeric G alpha subunit activation via a transforming growth factor-alpha (TGF alpha) shedding response in HEK293 cells lacking endogenous Gq/11- and G12/13- signaling.   We defined positive coupling if any member of the subfamily scored LogRAi ≥ -1 and negative coupling if all of the members scored LogRAi < -1 (Figure 3A-B). ROC analysis gives AUC = 0.78 (Figure S4A) when considering high-confidence known coupling data and suggested a threshold of LogRAi ≥ -1.0 for defining true couplings.   The score associated to this interaction has a LogRAi ≥ -1.0.

GCGR (Glucagon receptor) up-regulates the activity of [this protein] by binding.
  Evidence (PMID 35302493; Homo sapiens, HEK-293A cell; Subtype(s): Gz; Source: Bouvier; Cell line: HEK293T (Bouvier); % of 1' G protein subtype (GproteinDb merged): 72%): This study describes the development and validation of a genetically encoded ebBRET-based biosensor platform allowing live-cell mapping of GPCR-G protein coupling preferences covering 12 heterotrimeric G proteins. Profiling of 100 therapeutically relevant human GPCRs resulted in 1500 pathway-specific concentration-response curves and revealed a great diversity of coupling profiles ranging from exquisite selectivity to broad promiscuity.In our dataset, which is the first using unmodified GPCRs and Gα proteins (except for Gs), 29% of the receptors coupled to only one family, whereas others displayed more promiscuity by coupling to 2, 3, or 4 families (36%, 25%, and 10%, respectively).

GHSR (Growth hormone secretagogue receptor type 1) up-regulates the activity of [this protein] by binding.
  Evidence (PMID 31160049; Homo sapiens, HEK-293A cell; GPCR-Ga dataset): Here we systematically quantified ligand-induced interactions between 148 GPCRs and all 11 unique G alpha subunit C-termini. For each receptor, we probed chimeric G alpha subunit activation via a transforming growth factor-alpha (TGF alpha) shedding response in HEK293 cells lacking endogenous Gq/11- and G12/13- signaling.   We defined positive coupling if any member of the subfamily scored LogRAi ≥ -1 and negative coupling if all of the members scored LogRAi < -1 (Figure 3A-B). ROC analysis gives AUC = 0.78 (Figure S4A) when considering high-confidence known coupling data and suggested a threshold of LogRAi ≥ -1.0 for defining true couplings.   The score associated to this interaction has a LogRAi ≥ -1.0.
  Evidence (PMID 35302493; Homo sapiens, HEK-293A cell; Subtype(s): Gz; Source: Bouvier; Cell line: HEK293T (Bouvier); % of 1' G protein subtype (GproteinDb merged): 88%): This study describes the development and validation of a genetically encoded ebBRET-based biosensor platform allowing live-cell mapping of GPCR-G protein coupling preferences covering 12 heterotrimeric G proteins. Profiling of 100 therapeutically relevant human GPCRs resulted in 1500 pathway-specific concentration-response curves and revealed a great diversity of coupling profiles ranging from exquisite selectivity to broad promiscuity.In our dataset, which is the first using unmodified GPCRs and Gα proteins (except for Gs), 29% of the receptors coupled to only one family, whereas others displayed more promiscuity by coupling to 2, 3, or 4 families (36%, 25%, and 10%, respectively).

GIPR (Gastric inhibitory polypeptide receptor) up-regulates the activity of [this protein] by binding.
  Evidence (PMID 35302493; Homo sapiens, HEK-293A cell; Subtype(s): Gz; Source: Bouvier; Cell line: HEK293T (Bouvier); % of 1' G protein subtype (GproteinDb merged): 81%): This study describes the development and validation of a genetically encoded ebBRET-based biosensor platform allowing live-cell mapping of GPCR-G protein coupling preferences covering 12 heterotrimeric G proteins. Profiling of 100 therapeutically relevant human GPCRs resulted in 1500 pathway-specific concentration-response curves and revealed a great diversity of coupling profiles ranging from exquisite selectivity to broad promiscuity.In our dataset, which is the first using unmodified GPCRs and Gα proteins (except for Gs), 29% of the receptors coupled to only one family, whereas others displayed more promiscuity by coupling to 2, 3, or 4 families (36%, 25%, and 10%, respectively).

GLP2R (Glucagon-like peptide 2 receptor) up-regulates the activity of [this protein] by binding.
  Evidence (PMID 35302493; Homo sapiens, HEK-293A cell; Subtype(s): Gz; Source: Bouvier; Cell line: HEK293T (Bouvier); % of 1' G protein subtype (GproteinDb merged): 77%): This study describes the development and validation of a genetically encoded ebBRET-based biosensor platform allowing live-cell mapping of GPCR-G protein coupling preferences covering 12 heterotrimeric G proteins. Profiling of 100 therapeutically relevant human GPCRs resulted in 1500 pathway-specific concentration-response curves and revealed a great diversity of coupling profiles ranging from exquisite selectivity to broad promiscuity.In our dataset, which is the first using unmodified GPCRs and Gα proteins (except for Gs), 29% of the receptors coupled to only one family, whereas others displayed more promiscuity by coupling to 2, 3, or 4 families (36%, 25%, and 10%, respectively).

GPR119 (Glucose-dependent insulinotropic receptor) up-regulates the activity of [this protein] by binding.
  Evidence (PMID 31160049; Homo sapiens, HEK-293A cell; GPCR-Ga dataset): Here we systematically quantified ligand-induced interactions between 148 GPCRs and all 11 unique G alpha subunit C-termini. For each receptor, we probed chimeric G alpha subunit activation via a transforming growth factor-alpha (TGF alpha) shedding response in HEK293 cells lacking endogenous Gq/11- and G12/13- signaling.   We defined positive coupling if any member of the subfamily scored LogRAi ≥ -1 and negative coupling if all of the members scored LogRAi < -1 (Figure 3A-B). ROC analysis gives AUC = 0.78 (Figure S4A) when considering high-confidence known coupling data and suggested a threshold of LogRAi ≥ -1.0 for defining true couplings.   The score associated to this interaction has a LogRAi ≥ -1.0.

GPR132 (Probable G protein-coupled receptor 132) up-regulates the activity of [this protein] by binding.
  Evidence (PMID 31160049; Homo sapiens, HEK-293A cell; GPCR-Ga dataset): Here we systematically quantified ligand-induced interactions between 148 GPCRs and all 11 unique G alpha subunit C-termini. For each receptor, we probed chimeric G alpha subunit activation via a transforming growth factor-alpha (TGF alpha) shedding response in HEK293 cells lacking endogenous Gq/11- and G12/13- signaling.   We defined positive coupling if any member of the subfamily scored LogRAi ≥ -1 and negative coupling if all of the members scored LogRAi < -1 (Figure 3A-B). ROC analysis gives AUC = 0.78 (Figure S4A) when considering high-confidence known coupling data and suggested a threshold of LogRAi ≥ -1.0 for defining true couplings.   The score associated to this interaction has a LogRAi ≥ -1.0.

GPR183 (G protein-coupled receptor 183) up-regulates the activity of [this protein] by binding.
  Evidence (PMID 31160049; Homo sapiens, HEK-293A cell; GPCR-Ga dataset): Here we systematically quantified ligand-induced interactions between 148 GPCRs and all 11 unique G alpha subunit C-termini. For each receptor, we probed chimeric G alpha subunit activation via a transforming growth factor-alpha (TGF alpha) shedding response in HEK293 cells lacking endogenous Gq/11- and G12/13- signaling.   We defined positive coupling if any member of the subfamily scored LogRAi ≥ -1 and negative coupling if all of the members scored LogRAi < -1 (Figure 3A-B). ROC analysis gives AUC = 0.78 (Figure S4A) when considering high-confidence known coupling data and suggested a threshold of LogRAi ≥ -1.0 for defining true couplings.   The score associated to this interaction has a LogRAi ≥ -1.0.
  Evidence (PMID 35302493; Homo sapiens, HEK-293A cell; Subtype(s): Gz; Source: Bouvier; Cell line: HEK293T (Bouvier); % of 1' G protein subtype (GproteinDb merged): 91%): This study describes the development and validation of a genetically encoded ebBRET-based biosensor platform allowing live-cell mapping of GPCR-G protein coupling preferences covering 12 heterotrimeric G proteins. Profiling of 100 therapeutically relevant human GPCRs resulted in 1500 pathway-specific concentration-response curves and revealed a great diversity of coupling profiles ranging from exquisite selectivity to broad promiscuity.In our dataset, which is the first using unmodified GPCRs and Gα proteins (except for Gs), 29% of the receptors coupled to only one family, whereas others displayed more promiscuity by coupling to 2, 3, or 4 families (36%, 25%, and 10%, respectively).

GPR35 (G protein-coupled receptor 35) up-regulates the activity of [this protein] by binding.
  Evidence (PMID 31160049; Homo sapiens, HEK-293A cell; GPCR-Ga dataset): Here we systematically quantified ligand-induced interactions between 148 GPCRs and all 11 unique G alpha subunit C-termini. For each receptor, we probed chimeric G alpha subunit activation via a transforming growth factor-alpha (TGF alpha) shedding response in HEK293 cells lacking endogenous Gq/11- and G12/13- signaling.   We defined positive coupling if any member of the subfamily scored LogRAi ≥ -1 and negative coupling if all of the members scored LogRAi < -1 (Figure 3A-B). ROC analysis gives AUC = 0.78 (Figure S4A) when considering high-confidence known coupling data and suggested a threshold of LogRAi ≥ -1.0 for defining true couplings.   The score associated to this interaction has a LogRAi ≥ -1.0.

GPR84 (G protein-coupled receptor 84) up-regulates the activity of [this protein] by binding.
  Evidence (PMID 35302493; Homo sapiens, HEK-293A cell; Subtype(s): Gz; Source: Bouvier; Cell line: HEK293T (Bouvier); % of 1' G protein subtype (GproteinDb merged): 100%): This study describes the development and validation of a genetically encoded ebBRET-based biosensor platform allowing live-cell mapping of GPCR-G protein coupling preferences covering 12 heterotrimeric G proteins. Profiling of 100 therapeutically relevant human GPCRs resulted in 1500 pathway-specific concentration-response curves and revealed a great diversity of coupling profiles ranging from exquisite selectivity to broad promiscuity.In our dataset, which is the first using unmodified GPCRs and Gα proteins (except for Gs), 29% of the receptors coupled to only one family, whereas others displayed more promiscuity by coupling to 2, 3, or 4 families (36%, 25%, and 10%, respectively).
  Evidence (PMID 31160049; Homo sapiens, HEK-293A cell; GPCR-Ga dataset): Here we systematically quantified ligand-induced interactions between 148 GPCRs and all 11 unique G alpha subunit C-termini. For each receptor, we probed chimeric G alpha subunit activation via a transforming growth factor-alpha (TGF alpha) shedding response in HEK293 cells lacking endogenous Gq/11- and G12/13- signaling.   We defined positive coupling if any member of the subfamily scored LogRAi ≥ -1 and negative coupling if all of the members scored LogRAi < -1 (Figure 3A-B). ROC analysis gives AUC = 0.78 (Figure S4A) when considering high-confidence known coupling data and suggested a threshold of LogRAi ≥ -1.0 for defining true couplings.   The score associated to this interaction has a LogRAi ≥ -1.0.

GRM2 (Metabotropic glutamate receptor 2) up-regulates the activity of [this protein] by binding.
  Evidence (PMID 35302493; Homo sapiens, HEK-293A cell; Subtype(s): Gz; Source: Bouvier; Cell line: HEK293T (Bouvier); % of 1' G protein subtype (GproteinDb merged): 84%): This study describes the development and validation of a genetically encoded ebBRET-based biosensor platform allowing live-cell mapping of GPCR-G protein coupling preferences covering 12 heterotrimeric G proteins. Profiling of 100 therapeutically relevant human GPCRs resulted in 1500 pathway-specific concentration-response curves and revealed a great diversity of coupling profiles ranging from exquisite selectivity to broad promiscuity.In our dataset, which is the first using unmodified GPCRs and Gα proteins (except for Gs), 29% of the receptors coupled to only one family, whereas others displayed more promiscuity by coupling to 2, 3, or 4 families (36%, 25%, and 10%, respectively).

GRM5 (Metabotropic glutamate receptor 5) up-regulates the activity of [this protein] by binding.
  Evidence (PMID 35302493; Homo sapiens, HEK-293A cell; Subtype(s): Gz; Source: Bouvier; Cell line: HEK293T (Bouvier); % of 1' G protein subtype (GproteinDb merged): 81%): This study describes the development and validation of a genetically encoded ebBRET-based biosensor platform allowing live-cell mapping of GPCR-G protein coupling preferences covering 12 heterotrimeric G proteins. Profiling of 100 therapeutically relevant human GPCRs resulted in 1500 pathway-specific concentration-response curves and revealed a great diversity of coupling profiles ranging from exquisite selectivity to broad promiscuity.In our dataset, which is the first using unmodified GPCRs and Gα proteins (except for Gs), 29% of the receptors coupled to only one family, whereas others displayed more promiscuity by coupling to 2, 3, or 4 families (36%, 25%, and 10%, respectively).

GRM6 (Metabotropic glutamate receptor 6) up-regulates the activity of [this protein] by binding.
  Evidence (PMID 35302493; Homo sapiens, HEK-293A cell; Subtype(s): Gz; Source: Bouvier; Cell line: HEK293T (Bouvier); % of 1' G protein subtype (GproteinDb merged): 81%): This study describes the development and validation of a genetically encoded ebBRET-based biosensor platform allowing live-cell mapping of GPCR-G protein coupling preferences covering 12 heterotrimeric G proteins. Profiling of 100 therapeutically relevant human GPCRs resulted in 1500 pathway-specific concentration-response curves and revealed a great diversity of coupling profiles ranging from exquisite selectivity to broad promiscuity.In our dataset, which is the first using unmodified GPCRs and Gα proteins (except for Gs), 29% of the receptors coupled to only one family, whereas others displayed more promiscuity by coupling to 2, 3, or 4 families (36%, 25%, and 10%, respectively).

GRM8 (Metabotropic glutamate receptor 8) up-regulates the activity of [this protein] by binding.
  Evidence (PMID 35302493; Homo sapiens, HEK-293A cell; Subtype(s): Gz; Source: Bouvier; Cell line: HEK293T (Bouvier); % of 1' G protein subtype (GproteinDb merged): 88%): This study describes the development and validation of a genetically encoded ebBRET-based biosensor platform allowing live-cell mapping of GPCR-G protein coupling preferences covering 12 heterotrimeric G proteins. Profiling of 100 therapeutically relevant human GPCRs resulted in 1500 pathway-specific concentration-response curves and revealed a great diversity of coupling profiles ranging from exquisite selectivity to broad promiscuity.In our dataset, which is the first using unmodified GPCRs and Gα proteins (except for Gs), 29% of the receptors coupled to only one family, whereas others displayed more promiscuity by coupling to 2, 3, or 4 families (36%, 25%, and 10%, respectively).

GRPR (Gastrin-releasing peptide receptor) up-regulates the activity of [this protein] by binding.
  Evidence (PMID 31160049; Homo sapiens, HEK-293A cell; GPCR-Ga dataset): Here we systematically quantified ligand-induced interactions between 148 GPCRs and all 11 unique G alpha subunit C-termini. For each receptor, we probed chimeric G alpha subunit activation via a transforming growth factor-alpha (TGF alpha) shedding response in HEK293 cells lacking endogenous Gq/11- and G12/13- signaling.   We defined positive coupling if any member of the subfamily scored LogRAi ≥ -1 and negative coupling if all of the members scored LogRAi < -1 (Figure 3A-B). ROC analysis gives AUC = 0.78 (Figure S4A) when considering high-confidence known coupling data and suggested a threshold of LogRAi ≥ -1.0 for defining true couplings.   The score associated to this interaction has a LogRAi ≥ -1.0.

HCAR2 (Hydroxycarboxylic acid receptor 2) up-regulates the activity of [this protein] by binding.
  Evidence (PMID 35302493; Homo sapiens, HEK-293A cell; Subtype(s): Gz; Source: Bouvier; Cell line: HEK293T (Bouvier); % of 1' G protein subtype (GproteinDb merged): 92%): This study describes the development and validation of a genetically encoded ebBRET-based biosensor platform allowing live-cell mapping of GPCR-G protein coupling preferences covering 12 heterotrimeric G proteins. Profiling of 100 therapeutically relevant human GPCRs resulted in 1500 pathway-specific concentration-response curves and revealed a great diversity of coupling profiles ranging from exquisite selectivity to broad promiscuity.In our dataset, which is the first using unmodified GPCRs and Gα proteins (except for Gs), 29% of the receptors coupled to only one family, whereas others displayed more promiscuity by coupling to 2, 3, or 4 families (36%, 25%, and 10%, respectively).

HCAR3 (Hydroxycarboxylic acid receptor 3) up-regulates the activity of [this protein] by binding.
  Evidence (PMID 35302493; Homo sapiens, HEK-293A cell; Subtype(s): Gz; Source: Bouvier; Cell line: HEK293T (Bouvier); % of 1' G protein subtype (GproteinDb merged): 86%): This study describes the development and validation of a genetically encoded ebBRET-based biosensor platform allowing live-cell mapping of GPCR-G protein coupling preferences covering 12 heterotrimeric G proteins. Profiling of 100 therapeutically relevant human GPCRs resulted in 1500 pathway-specific concentration-response curves and revealed a great diversity of coupling profiles ranging from exquisite selectivity to broad promiscuity.In our dataset, which is the first using unmodified GPCRs and Gα proteins (except for Gs), 29% of the receptors coupled to only one family, whereas others displayed more promiscuity by coupling to 2, 3, or 4 families (36%, 25%, and 10%, respectively).

HCRTR1 (Orexin/Hypocretin receptor type 1) up-regulates the activity of [this protein] by binding.
  Evidence (PMID 31160049; Homo sapiens; GPCR-Ga dataset): Here we systematically quantified ligand-induced interactions between 148 GPCRs and all 11 unique G alpha subunit C-termini. For each receptor, we probed chimeric G alpha subunit activation via a transforming growth factor-alpha (TGF alpha) shedding response in HEK293 cells lacking endogenous Gq/11- and G12/13- signaling.   We defined positive coupling if any member of the subfamily scored LogRAi ≥ -1 and negative coupling if all of the members scored LogRAi < -1 (Figure 3A-B). ROC analysis gives AUC = 0.78 (Figure S4A) when considering high-confidence known coupling data and suggested a threshold of LogRAi ≥ -1.0 for defining true couplings.   The score associated to this interaction has a LogRAi ≥ -1.0.

HCRTR2 (Orexin receptor type 2) up-regulates the activity of [this protein] by binding.
  Evidence (PMID 31160049; Homo sapiens; GPCR-Ga dataset): Here we systematically quantified ligand-induced interactions between 148 GPCRs and all 11 unique G alpha subunit C-termini. For each receptor, we probed chimeric G alpha subunit activation via a transforming growth factor-alpha (TGF alpha) shedding response in HEK293 cells lacking endogenous Gq/11- and G12/13- signaling.   We defined positive coupling if any member of the subfamily scored LogRAi ≥ -1 and negative coupling if all of the members scored LogRAi < -1 (Figure 3A-B). ROC analysis gives AUC = 0.78 (Figure S4A) when considering high-confidence known coupling data and suggested a threshold of LogRAi ≥ -1.0 for defining true couplings.   The score associated to this interaction has a LogRAi ≥ -1.0.
  Evidence (PMID 35302493; Homo sapiens, HEK-293A cell; Subtype(s): Gz; Source: Bouvier; Cell line: HEK293T (Bouvier); % of 1' G protein subtype (GproteinDb merged): 92%): This study describes the development and validation of a genetically encoded ebBRET-based biosensor platform allowing live-cell mapping of GPCR-G protein coupling preferences covering 12 heterotrimeric G proteins. Profiling of 100 therapeutically relevant human GPCRs resulted in 1500 pathway-specific concentration-response curves and revealed a great diversity of coupling profiles ranging from exquisite selectivity to broad promiscuity.In our dataset, which is the first using unmodified GPCRs and Gα proteins (except for Gs), 29% of the receptors coupled to only one family, whereas others displayed more promiscuity by coupling to 2, 3, or 4 families (36%, 25%, and 10%, respectively).

HRH1 (Histamine H1 receptor) up-regulates the activity of [this protein] by binding.
  Evidence (PMID 35302493; Homo sapiens, HEK-293A cell; Subtype(s): Gz; Source: Bouvier; Cell line: HEK293T (Bouvier); % of 1' G protein subtype (GproteinDb merged): 83%): This study describes the development and validation of a genetically encoded ebBRET-based biosensor platform allowing live-cell mapping of GPCR-G protein coupling preferences covering 12 heterotrimeric G proteins. Profiling of 100 therapeutically relevant human GPCRs resulted in 1500 pathway-specific concentration-response curves and revealed a great diversity of coupling profiles ranging from exquisite selectivity to broad promiscuity.In our dataset, which is the first using unmodified GPCRs and Gα proteins (except for Gs), 29% of the receptors coupled to only one family, whereas others displayed more promiscuity by coupling to 2, 3, or 4 families (36%, 25%, and 10%, respectively).
  Evidence (PMID 31160049; Homo sapiens, HEK-293A cell; GPCR-Ga dataset): Here we systematically quantified ligand-induced interactions between 148 GPCRs and all 11 unique G alpha subunit C-termini. For each receptor, we probed chimeric G alpha subunit activation via a transforming growth factor-alpha (TGF alpha) shedding response in HEK293 cells lacking endogenous Gq/11- and G12/13- signaling.   We defined positive coupling if any member of the subfamily scored LogRAi ≥ -1 and negative coupling if all of the members scored LogRAi < -1 (Figure 3A-B). ROC analysis gives AUC = 0.78 (Figure S4A) when considering high-confidence known coupling data and suggested a threshold of LogRAi ≥ -1.0 for defining true couplings.   The score associated to this interaction has a LogRAi ≥ -1.0.

HRH2 (Histamine H2 receptor) up-regulates the activity of [this protein] by binding.
  Evidence (PMID 35302493; Homo sapiens, HEK-293A cell; Subtype(s): Gz; Source: Bouvier; Cell line: HEK293T (Bouvier); % of 1' G protein subtype (GproteinDb merged): 46%): This study describes the development and validation of a genetically encoded ebBRET-based biosensor platform allowing live-cell mapping of GPCR-G protein coupling preferences covering 12 heterotrimeric G proteins. Profiling of 100 therapeutically relevant human GPCRs resulted in 1500 pathway-specific concentration-response curves and revealed a great diversity of coupling profiles ranging from exquisite selectivity to broad promiscuity.In our dataset, which is the first using unmodified GPCRs and Gα proteins (except for Gs), 29% of the receptors coupled to only one family, whereas others displayed more promiscuity by coupling to 2, 3, or 4 families (36%, 25%, and 10%, respectively).
  Evidence (PMID 31160049; Homo sapiens, HEK-293A cell; GPCR-Ga dataset): Here we systematically quantified ligand-induced interactions between 148 GPCRs and all 11 unique G alpha subunit C-termini. For each receptor, we probed chimeric G alpha subunit activation via a transforming growth factor-alpha (TGF alpha) shedding response in HEK293 cells lacking endogenous Gq/11- and G12/13- signaling.   We defined positive coupling if any member of the subfamily scored LogRAi ≥ -1 and negative coupling if all of the members scored LogRAi < -1 (Figure 3A-B). ROC analysis gives AUC = 0.78 (Figure S4A) when considering high-confidence known coupling data and suggested a threshold of LogRAi ≥ -1.0 for defining true couplings.   The score associated to this interaction has a LogRAi ≥ -1.0.

HTR1A (5-hydroxytryptamine receptor 1A) up-regulates the activity of [this protein] by binding.
  Evidence (PMID 35302493; Homo sapiens, HEK-293A cell; Subtype(s): Gz; Source: Bouvier; Cell line: HEK293T (Bouvier); % of 1' G protein subtype (GproteinDb merged): 96%): This study describes the development and validation of a genetically encoded ebBRET-based biosensor platform allowing live-cell mapping of GPCR-G protein coupling preferences covering 12 heterotrimeric G proteins. Profiling of 100 therapeutically relevant human GPCRs resulted in 1500 pathway-specific concentration-response curves and revealed a great diversity of coupling profiles ranging from exquisite selectivity to broad promiscuity.In our dataset, which is the first using unmodified GPCRs and Gα proteins (except for Gs), 29% of the receptors coupled to only one family, whereas others displayed more promiscuity by coupling to 2, 3, or 4 families (36%, 25%, and 10%, respectively).

HTR1B (5-hydroxytryptamine receptor 1B) up-regulates the activity of [this protein] by binding.
  Evidence (PMID 31160049; Homo sapiens, HEK-293A cell; GPCR-Ga dataset): Here we systematically quantified ligand-induced interactions between 148 GPCRs and all 11 unique G alpha subunit C-termini. For each receptor, we probed chimeric G alpha subunit activation via a transforming growth factor-alpha (TGF alpha) shedding response in HEK293 cells lacking endogenous Gq/11- and G12/13- signaling.   We defined positive coupling if any member of the subfamily scored LogRAi ≥ -1 and negative coupling if all of the members scored LogRAi < -1 (Figure 3A-B). ROC analysis gives AUC = 0.78 (Figure S4A) when considering high-confidence known coupling data and suggested a threshold of LogRAi ≥ -1.0 for defining true couplings.   The score associated to this interaction has a LogRAi ≥ -1.0.
  Evidence (PMID 35302493; Homo sapiens, HEK-293A cell; Subtype(s): Gz; Source: Bouvier; Cell line: HEK293T (Bouvier); % of 1' G protein subtype (GproteinDb merged): 93%): This study describes the development and validation of a genetically encoded ebBRET-based biosensor platform allowing live-cell mapping of GPCR-G protein coupling preferences covering 12 heterotrimeric G proteins. Profiling of 100 therapeutically relevant human GPCRs resulted in 1500 pathway-specific concentration-response curves and revealed a great diversity of coupling profiles ranging from exquisite selectivity to broad promiscuity.In our dataset, which is the first using unmodified GPCRs and Gα proteins (except for Gs), 29% of the receptors coupled to only one family, whereas others displayed more promiscuity by coupling to 2, 3, or 4 families (36%, 25%, and 10%, respectively).

HTR1D (5-hydroxytryptamine receptor 1D) up-regulates the activity of [this protein] by binding.
  Evidence (PMID 31160049; Homo sapiens, HEK-293A cell; GPCR-Ga dataset): Here we systematically quantified ligand-induced interactions between 148 GPCRs and all 11 unique G alpha subunit C-termini. For each receptor, we probed chimeric G alpha subunit activation via a transforming growth factor-alpha (TGF alpha) shedding response in HEK293 cells lacking endogenous Gq/11- and G12/13- signaling.   We defined positive coupling if any member of the subfamily scored LogRAi ≥ -1 and negative coupling if all of the members scored LogRAi < -1 (Figure 3A-B). ROC analysis gives AUC = 0.78 (Figure S4A) when considering high-confidence known coupling data and suggested a threshold of LogRAi ≥ -1.0 for defining true couplings.   The score associated to this interaction has a LogRAi ≥ -1.0.

HTR1E (5-hydroxytryptamine receptor 1E) up-regulates the activity of [this protein] by binding.
  Evidence (PMID 31160049; Homo sapiens, HEK-293A cell; GPCR-Ga dataset): Here we systematically quantified ligand-induced interactions between 148 GPCRs and all 11 unique G alpha subunit C-termini. For each receptor, we probed chimeric G alpha subunit activation via a transforming growth factor-alpha (TGF alpha) shedding response in HEK293 cells lacking endogenous Gq/11- and G12/13- signaling.   We defined positive coupling if any member of the subfamily scored LogRAi ≥ -1 and negative coupling if all of the members scored LogRAi < -1 (Figure 3A-B). ROC analysis gives AUC = 0.78 (Figure S4A) when considering high-confidence known coupling data and suggested a threshold of LogRAi ≥ -1.0 for defining true couplings.   The score associated to this interaction has a LogRAi ≥ -1.0.

HTR2A (5-hydroxytryptamine receptor 2A) up-regulates the activity of [this protein] by binding.
  Evidence (PMID 31160049; Homo sapiens; GPCR-Ga dataset): Here we systematically quantified ligand-induced interactions between 148 GPCRs and all 11 unique G alpha subunit C-termini. For each receptor, we probed chimeric G alpha subunit activation via a transforming growth factor-alpha (TGF alpha) shedding response in HEK293 cells lacking endogenous Gq/11- and G12/13- signaling.   We defined positive coupling if any member of the subfamily scored LogRAi ≥ -1 and negative coupling if all of the members scored LogRAi < -1 (Figure 3A-B). ROC analysis gives AUC = 0.78 (Figure S4A) when considering high-confidence known coupling data and suggested a threshold of LogRAi ≥ -1.0 for defining true couplings.   The score associated to this interaction has a LogRAi ≥ -1.0.
  Evidence (PMID 35302493; Homo sapiens, HEK-293A cell; Subtype(s): Gz; Source: Bouvier; Cell line: HEK293T (Bouvier); % of 1' G protein subtype (GproteinDb merged): 77%): This study describes the development and validation of a genetically encoded ebBRET-based biosensor platform allowing live-cell mapping of GPCR-G protein coupling preferences covering 12 heterotrimeric G proteins. Profiling of 100 therapeutically relevant human GPCRs resulted in 1500 pathway-specific concentration-response curves and revealed a great diversity of coupling profiles ranging from exquisite selectivity to broad promiscuity.In our dataset, which is the first using unmodified GPCRs and Gα proteins (except for Gs), 29% of the receptors coupled to only one family, whereas others displayed more promiscuity by coupling to 2, 3, or 4 families (36%, 25%, and 10%, respectively).

HTR2B (5-hydroxytryptamine receptor 2B) up-regulates the activity of [this protein] by binding.
  Evidence (PMID 31160049; Homo sapiens, HEK-293A cell; GPCR-Ga dataset): Here we systematically quantified ligand-induced interactions between 148 GPCRs and all 11 unique G alpha subunit C-termini. For each receptor, we probed chimeric G alpha subunit activation via a transforming growth factor-alpha (TGF alpha) shedding response in HEK293 cells lacking endogenous Gq/11- and G12/13- signaling.   We defined positive coupling if any member of the subfamily scored LogRAi ≥ -1 and negative coupling if all of the members scored LogRAi < -1 (Figure 3A-B). ROC analysis gives AUC = 0.78 (Figure S4A) when considering high-confidence known coupling data and suggested a threshold of LogRAi ≥ -1.0 for defining true couplings.   The score associated to this interaction has a LogRAi ≥ -1.0.
  Evidence (PMID 35302493; Homo sapiens, HEK-293A cell; Subtype(s): Gz; Source: Bouvier; Cell line: HEK293T (Bouvier); % of 1' G protein subtype (GproteinDb merged): 99%): This study describes the development and validation of a genetically encoded ebBRET-based biosensor platform allowing live-cell mapping of GPCR-G protein coupling preferences covering 12 heterotrimeric G proteins. Profiling of 100 therapeutically relevant human GPCRs resulted in 1500 pathway-specific concentration-response curves and revealed a great diversity of coupling profiles ranging from exquisite selectivity to broad promiscuity.In our dataset, which is the first using unmodified GPCRs and Gα proteins (except for Gs), 29% of the receptors coupled to only one family, whereas others displayed more promiscuity by coupling to 2, 3, or 4 families (36%, 25%, and 10%, respectively).

HTR2C (5-hydroxytryptamine receptor 2C) up-regulates the activity of [this protein] by binding.
  Evidence (PMID 31160049; Homo sapiens, HEK-293A cell; GPCR-Ga dataset): Here we systematically quantified ligand-induced interactions between 148 GPCRs and all 11 unique G alpha subunit C-termini. For each receptor, we probed chimeric G alpha subunit activation via a transforming growth factor-alpha (TGF alpha) shedding response in HEK293 cells lacking endogenous Gq/11- and G12/13- signaling.   We defined positive coupling if any member of the subfamily scored LogRAi ≥ -1 and negative coupling if all of the members scored LogRAi < -1 (Figure 3A-B). ROC analysis gives AUC = 0.78 (Figure S4A) when considering high-confidence known coupling data and suggested a threshold of LogRAi ≥ -1.0 for defining true couplings.   The score associated to this interaction has a LogRAi ≥ -1.0.
  Evidence (PMID 35302493; Homo sapiens, HEK-293A cell; Subtype(s): Gz; Source: Bouvier; Cell line: HEK293T (Bouvier); % of 1' G protein subtype (GproteinDb merged): 100%): This study describes the development and validation of a genetically encoded ebBRET-based biosensor platform allowing live-cell mapping of GPCR-G protein coupling preferences covering 12 heterotrimeric G proteins. Profiling of 100 therapeutically relevant human GPCRs resulted in 1500 pathway-specific concentration-response curves and revealed a great diversity of coupling profiles ranging from exquisite selectivity to broad promiscuity.In our dataset, which is the first using unmodified GPCRs and Gα proteins (except for Gs), 29% of the receptors coupled to only one family, whereas others displayed more promiscuity by coupling to 2, 3, or 4 families (36%, 25%, and 10%, respectively).

HTR4 (5-hydroxytryptamine receptor 4) up-regulates the activity of [this protein] by binding.
  Evidence (PMID 31160049; Homo sapiens, HEK-293A cell; GPCR-Ga dataset): Here we systematically quantified ligand-induced interactions between 148 GPCRs and all 11 unique G alpha subunit C-termini. For each receptor, we probed chimeric G alpha subunit activation via a transforming growth factor-alpha (TGF alpha) shedding response in HEK293 cells lacking endogenous Gq/11- and G12/13- signaling.   We defined positive coupling if any member of the subfamily scored LogRAi ≥ -1 and negative coupling if all of the members scored LogRAi < -1 (Figure 3A-B). ROC analysis gives AUC = 0.78 (Figure S4A) when considering high-confidence known coupling data and suggested a threshold of LogRAi ≥ -1.0 for defining true couplings.   The score associated to this interaction has a LogRAi ≥ -1.0.

HTR6 (5-hydroxytryptamine receptor 6) up-regulates the activity of [this protein] by binding.
  Evidence (PMID 31160049; Homo sapiens, HEK-293A cell; GPCR-Ga dataset): Here we systematically quantified ligand-induced interactions between 148 GPCRs and all 11 unique G alpha subunit C-termini. For each receptor, we probed chimeric G alpha subunit activation via a transforming growth factor-alpha (TGF alpha) shedding response in HEK293 cells lacking endogenous Gq/11- and G12/13- signaling.   We defined positive coupling if any member of the subfamily scored LogRAi ≥ -1 and negative coupling if all of the members scored LogRAi < -1 (Figure 3A-B). ROC analysis gives AUC = 0.78 (Figure S4A) when considering high-confidence known coupling data and suggested a threshold of LogRAi ≥ -1.0 for defining true couplings.   The score associated to this interaction has a LogRAi ≥ -1.0.

HTR7 (5-hydroxytryptamine receptor 7) up-regulates the activity of [this protein] by binding.
  Evidence (PMID 31160049; Homo sapiens, HEK-293A cell; GPCR-Ga dataset): Here we systematically quantified ligand-induced interactions between 148 GPCRs and all 11 unique G alpha subunit C-termini. For each receptor, we probed chimeric G alpha subunit activation via a transforming growth factor-alpha (TGF alpha) shedding response in HEK293 cells lacking endogenous Gq/11- and G12/13- signaling.   We defined positive coupling if any member of the subfamily scored LogRAi ≥ -1 and negative coupling if all of the members scored LogRAi < -1 (Figure 3A-B). ROC analysis gives AUC = 0.78 (Figure S4A) when considering high-confidence known coupling data and suggested a threshold of LogRAi ≥ -1.0 for defining true couplings.   The score associated to this interaction has a LogRAi ≥ -1.0.

LPAR2 (Lysophosphatidic acid receptor 2) up-regulates the activity of [this protein] by binding.
  Evidence (PMID 31160049; Homo sapiens, HEK-293A cell; GPCR-Ga dataset): Here we systematically quantified ligand-induced interactions between 148 GPCRs and all 11 unique G alpha subunit C-termini. For each receptor, we probed chimeric G alpha subunit activation via a transforming growth factor-alpha (TGF alpha) shedding response in HEK293 cells lacking endogenous Gq/11- and G12/13- signaling.   We defined positive coupling if any member of the subfamily scored LogRAi ≥ -1 and negative coupling if all of the members scored LogRAi < -1 (Figure 3A-B). ROC analysis gives AUC = 0.78 (Figure S4A) when considering high-confidence known coupling data and suggested a threshold of LogRAi ≥ -1.0 for defining true couplings.   The score associated to this interaction has a LogRAi ≥ -1.0.
  Evidence (PMID 35302493; Homo sapiens, HEK-293A cell; Subtype(s): Gz; Source: Bouvier; Cell line: HEK293T (Bouvier); % of 1' G protein subtype (GproteinDb merged): 85%): This study describes the development and validation of a genetically encoded ebBRET-based biosensor platform allowing live-cell mapping of GPCR-G protein coupling preferences covering 12 heterotrimeric G proteins. Profiling of 100 therapeutically relevant human GPCRs resulted in 1500 pathway-specific concentration-response curves and revealed a great diversity of coupling profiles ranging from exquisite selectivity to broad promiscuity.In our dataset, which is the first using unmodified GPCRs and Gα proteins (except for Gs), 29% of the receptors coupled to only one family, whereas others displayed more promiscuity by coupling to 2, 3, or 4 families (36%, 25%, and 10%, respectively).

LPAR3 (Lysophosphatidic acid receptor 3) up-regulates the activity of [this protein] by binding.
  Evidence (PMID 31160049; Homo sapiens, HEK-293A cell; GPCR-Ga dataset): Here we systematically quantified ligand-induced interactions between 148 GPCRs and all 11 unique G alpha subunit C-termini. For each receptor, we probed chimeric G alpha subunit activation via a transforming growth factor-alpha (TGF alpha) shedding response in HEK293 cells lacking endogenous Gq/11- and G12/13- signaling.   We defined positive coupling if any member of the subfamily scored LogRAi ≥ -1 and negative coupling if all of the members scored LogRAi < -1 (Figure 3A-B). ROC analysis gives AUC = 0.78 (Figure S4A) when considering high-confidence known coupling data and suggested a threshold of LogRAi ≥ -1.0 for defining true couplings.   The score associated to this interaction has a LogRAi ≥ -1.0.

LPAR4 (Lysophosphatidic acid receptor 4) up-regulates the activity of [this protein] by binding.
  Evidence (PMID 31160049; Homo sapiens, HEK-293A cell; GPCR-Ga dataset): Here we systematically quantified ligand-induced interactions between 148 GPCRs and all 11 unique G alpha subunit C-termini. For each receptor, we probed chimeric G alpha subunit activation via a transforming growth factor-alpha (TGF alpha) shedding response in HEK293 cells lacking endogenous Gq/11- and G12/13- signaling.   We defined positive coupling if any member of the subfamily scored LogRAi ≥ -1 and negative coupling if all of the members scored LogRAi < -1 (Figure 3A-B). ROC analysis gives AUC = 0.78 (Figure S4A) when considering high-confidence known coupling data and suggested a threshold of LogRAi ≥ -1.0 for defining true couplings.   The score associated to this interaction has a LogRAi ≥ -1.0.

LPAR5 (Lysophosphatidic acid receptor 5) up-regulates the activity of [this protein] by binding.
  Evidence (PMID 31160049; Homo sapiens, HEK-293A cell; GPCR-Ga dataset): Here we systematically quantified ligand-induced interactions between 148 GPCRs and all 11 unique G alpha subunit C-termini. For each receptor, we probed chimeric G alpha subunit activation via a transforming growth factor-alpha (TGF alpha) shedding response in HEK293 cells lacking endogenous Gq/11- and G12/13- signaling.   We defined positive coupling if any member of the subfamily scored LogRAi ≥ -1 and negative coupling if all of the members scored LogRAi < -1 (Figure 3A-B). ROC analysis gives AUC = 0.78 (Figure S4A) when considering high-confidence known coupling data and suggested a threshold of LogRAi ≥ -1.0 for defining true couplings.   The score associated to this interaction has a LogRAi ≥ -1.0.

LPAR6 (Lysophosphatidic acid receptor 6) up-regulates the activity of [this protein] by binding.
  Evidence (PMID 31160049; Homo sapiens, HEK-293A cell; GPCR-Ga dataset): Here we systematically quantified ligand-induced interactions between 148 GPCRs and all 11 unique G alpha subunit C-termini. For each receptor, we probed chimeric G alpha subunit activation via a transforming growth factor-alpha (TGF alpha) shedding response in HEK293 cells lacking endogenous Gq/11- and G12/13- signaling.   We defined positive coupling if any member of the subfamily scored LogRAi ≥ -1 and negative coupling if all of the members scored LogRAi < -1 (Figure 3A-B). ROC analysis gives AUC = 0.78 (Figure S4A) when considering high-confidence known coupling data and suggested a threshold of LogRAi ≥ -1.0 for defining true couplings.   The score associated to this interaction has a LogRAi ≥ -1.0.

LTB4R (Leukotriene B4 receptor 1) up-regulates the activity of [this protein] by binding.
  Evidence (PMID 35302493; Homo sapiens, HEK-293A cell; Subtype(s): Gz; Source: Bouvier; Cell line: HEK293T (Bouvier); % of 1' G protein subtype (GproteinDb merged): 91%): This study describes the development and validation of a genetically encoded ebBRET-based biosensor platform allowing live-cell mapping of GPCR-G protein coupling preferences covering 12 heterotrimeric G proteins. Profiling of 100 therapeutically relevant human GPCRs resulted in 1500 pathway-specific concentration-response curves and revealed a great diversity of coupling profiles ranging from exquisite selectivity to broad promiscuity.In our dataset, which is the first using unmodified GPCRs and Gα proteins (except for Gs), 29% of the receptors coupled to only one family, whereas others displayed more promiscuity by coupling to 2, 3, or 4 families (36%, 25%, and 10%, respectively).

Regulated entity: GNAZ (part 2 of 3)
Identifier: P19086
Protein name: Guanine nucleotide-binding protein G(z) subunit alpha